MNXR200245: reaction in the MetaNetX namespace

Reaction: Furanonaphthoquinone I = 7-O-geranyl-2-O,3-dimethylflaviolin
Mass and charge balanced.
Compounds:
- Furanonaphthoquinone I (MNXM1393891; chebi:212073), C22H26O5, charge 0, SMILES COC1=C(C)C(=O)C2=C(C=C3OC(C)C(C)(CCC=C(C)C)C3=C2O)C1=O
- 7-O-geranyl-2-O,3-dimethylflaviolin (MNXM146516; chebi:78590), C22H26O5, charge 0, SMILES COC1=C(C)C(=O)C2=C(C=C(OC/C=C(\C)CCC=C(C)C)C=C2O)C1=O

The same reaction in each source database:
- MetaCyc RXN-23739: 7-O-geranyl-2-O,3-dimethylflaviolin => furanonaphthoquinone I
